Reaction: CMP + 2 H(+) + a cardiolipin = phosphatidylglycerol 12:0 + a CDP-diacylglycerol
Mass and charge balanced.
Compounds:
- CMP (MNXM1103302; chebi:60377), C9H12N3O8P, charge -2, SMILES NC1=NC(=O)N([C@@H]2O[C@H](COP(=O)([O-])[O-])[C@@H](O)[C@H]2O)C=C1
- H(+) (MNXM1; mnx:PROTON), H, charge 1, SMILES [H+]
- a cardiolipin (MNXM731146; metacycM:CARDIOLIPIN), C13H16O17P2*4, charge -2, SMILES [*]C(=O)OC[C@H](COP(=O)([O-])OCC(O)COP(=O)([O-])OC[C@@H](COC([*])=O)OC([*])=O)OC([*])=O
- phosphatidylglycerol 12:0 (MNXM730279; chebi:73879), C8H13O10P*2, charge 0, SMILES [*]C(=O)OC[C@H](COP(=O)(O)OC[C@@H](O)CO)OC([*])=O
- a CDP-diacylglycerol (MNXM732254; metacycM:CDPDIACYLGLYCEROL), C14H17N3O15P2*2, charge -2, SMILES [*]C(=O)OC[C@H](COP(=O)([O-])OP(=O)([O-])OC[C@H]1O[C@@H](N2C=CC(N)=NC2=O)[C@H](O)[C@@H]1O)OC([*])=O

The same reaction in each source database:
- MetaCyc: a CDP-diacylglycerol + a phosphatidylglycerol => a cardiolipin + CMP + H+

Names: cardiolipin synthase (CMP-forming)
EC numbers: 2.7.8.41 (cardiolipin synthase (CMP-forming))
Source identifiers: MetaCyc RXN-8141
MetaNetX MNXR140817
